Reaction: anthraniloyl-CoA:methanol O-anthraniloyltransferase
KEGG reaction R10681

Equation
Anthraniloyl-CoA + Methanol <=> CoA + O-Methyl anthranilate

Compounds
CoA (C00010, C21H36N7O16P3S)
Methanol (C00132, CH4O)
Anthraniloyl-CoA (C02247, C28H41N8O17P3S)
O-Methyl anthranilate (C20634, C8H9NO2)

Substrate-product pairs
CoA / Anthraniloyl-CoA (RC00004)
Methanol / O-Methyl anthranilate (RC00461)

Enzymes
methanol O-anthraniloyltransferase (EC 2.3.1.232)

Cross-references
RHEA: 37662
